Opiate biosynthetic pathway occurring in opium poppy beginning with two molecules of Tyr and ending with morphine
Purine Permease-Type Benzylisoquinoline Alkaloid Transporters in Opium Poppy. Mehran Dastmalchi, et al. Plant Physiol. 2019 Nov;181(3):916-933. PMC6836811, F1

Opiate biosynthetic pathway occurring in opium poppy beginning with two molecules of Tyr and ending with morphine. Initial portions of the pathway are shared with papaverine and noscapine biosynthetic routes (not shown), which bifurcate at (S)-coclaurine and (S)-reticuline, respectively. Enzyme catalysts are indicated above reaction arrows. Additional abbreviations: 4′OMT, 3′-hydroxy-N-methylcoclaurine 4′-O-methyltransferase; 6OMT, norcoclaurine 6-O-methyltransferase; CNMT, coclaurine N-methyltransferase; COR, codeinone reductase; NISO, neopinone isomerase; TyrAT, tyrosine aminotransferase; TYDC, tyrosine decarboxylase.
